A glycan

## Properties
  Mass: 486.4 (Cer)
  Composition: (Gal)2 (Glc)1 (Cer)1

## Pathways
  Glycosphingolipid biosynthesis - globo and isoglobo series (map00603)
  Metabolic pathways (map01100)

## Modules
  Glycosphingolipid biosynthesis, globo-series, LacCer => Gb4Cer (M00068)

## Networks
  Sphingolipid degradation (nt06014)
  Blood group carbohydrate antigen biosynthesis (nt06035)

## Classification
  CD molecules > Carbohydrates
  Lipids > SP  Sphingolipids > SP05 Neutral glycosphingolipids > SP0502 Galalpha1-4Galbeta1-4Glc- (Globo series)
  Blood groups and carbohydrate antigens [br08110.html] > P1PK blood group
  Cancer-associated carbohydrates [br08441.html] > Glycosphingolipid

Name of this glycan: Globotriaosylceramide
KEGG glycan G00093
Also called: Gb3Cer; Pk antigen; CD77; (Gal)2 (Glc)1 (Cer)1

## Comment
  Same as: C04737

## Cross-references
  CCSD
  291 293 2404 3587 4651 4778 5723 6241 7333 8268 9933 9987 10297 10299 10869 11331 11641 11801 12378 14423 15149 15503 15548 15725 15925 16227 16330 16353 16403 16460 16868 17111 17680 17708 17928 18494 18545 18587 18633 18971 19298 21064 21142 21348 21363 21369 22111 23006 23163 23388 23853 23876 23918 24085 24122 24354 24435 24650 24766 25040 25302 25306 25315 25321 25330 25520 25546 25555 25581 25794 25820 25981 26179 26267 26597 26605 26614 26736 27232 27273 27542 27632 28502 29096 29266 29958 30834 31630 31690 31941 31985 32048 32591 32623 32730 32737 32740 33185 33204 33207 33213 33715 33899 33971 34169 35082 35720 35922 35950 35959 36104 36156 36463 36648 36860 36985 36991 36998 37049 37062 37067 37211 37591 37604 37839 38016 38023 38085 38091 38132 38367 39383 40782 41773 41869 41902 42044 42841 42982 43010 43023 43465 43578 43605 43704 43796 44080 44226 44241 44612 44688 44992 45293 45300 46811 47010 47195 47424 47632 47759 47782 47974 48196 48204 48208 48225 48501 48732 49324 50141 50143 50463
  GlyTouCan: G00059MO
  LIPIDMAPS: LMSP0502AA00
  JCGGDB: JCGG-STR002182
  GlycoEpitope: EP0045 EP0071

## References
  Bosse F et al. Linear synthesis of the tumor-associated carbohydrate antigens Globo-H, SSEA-3, and Gb3. J Org Chem 67:6659-70 (2002) PMID:12227795
  Holmes EH et al. Synthesis of type 1 and 2 lacto series glycolipid antigens in human colonic adenocarcinoma and derived cell lines is due to activation of a normally unexpressed beta 1----3N-acetylglucosaminyltransferase. J Biol Chem 262:15649-58 (1987) PMID:2960671
